Set: KEMPEMA_EC_UP
Species: Arabidopsis thaliana
Database: PlantGSEA
Description: Up-expression levels of glucosinolate-metabolism and primary sulfur-metabolism genes in response to EC (Table 3 PubmedID:17189325)

Phloem-feeding pests cause extensive crop damage throughout the world, yet little is understood about how plants perceive and defend themselves from these threats. The silverleaf whitefly (SLWF; Bemisia tabaci type B) is a good model for studying phloem-feeding insect-plant interactions, as SLWF nymphs cause little wounding and have a long, continuous interaction with the plant. Using the Affymetrix atH1 GeneChip to monitor the Arabidopsis (Arabidopsis thaliana) transcriptome, 700 transcripts were found to be up-regulated and 556 down-regulated by SLWF nymphs. Closer examination of the regulation of secondary metabolite (glucosinolate) and defense pathway genes after SLWF-instar feeding shows that responses were qualitatively and quantitatively different from chewing insects and aphids. In addition to the RNA profile distinctions, analysis of SLWF performance on wild-type and phytoalexin-deficient4 (pad4) mutants suggests aphid and SLWF interactions with Arabidopsis were distinct. While pad4-1 mutants were more susceptible to aphids, SLWF development on pad4-1 and wild-type plants was similar. Furthermore, although jasmonic acid genes were repressed and salicylic acid-regulated genes were induced after SLWF feeding, cytological staining of SLWF-infested tissue showed that pathogen defenses, such as localized cell death and hydrogen peroxide accumulation, were not observed. Like aphid and fungal pathogens, callose synthase gene RNAs accumulated and callose deposition was observed in SLWF-infested tissue. These results provide a more comprehensive understanding of phloem-feeding insect-plant interactions and distinguish SLWF global responses
Authors: Liming Lai and Xijin Ge
Collection: Literature

Genes (34):
CYP79B2, CYP83B1, CBL, CYP79B3, AKN2, AT2G03770, APK, APS4, SOT18, AT3G45070, DES1, APS1, OASA1, SOT12, GSH2, MAM1, APR3, SUR1, APS3, MTO1, MS2, AT1G55880, SIR, UGT74B1, IMS2,
APK3, CYP79A2, OASC, TGG2, SERAT2;2, SERAT3;2, SOT17, AT4G26280, SOT16
